RNASE3 (Homo sapiens): relations recorded in Comparative Toxicogenomics Database

RNASE3 is affected by Salmeterol xinafoate [PMID 10573242, 15025036]; all-trans-retinoic acid [PMID 33167477]; beclomethasone [PMID 1443864, 10513351, 10573242, 12166584, 12587966, 15144908]; budesonide [PMID 15612964]; cadmium atom [PMID 35301059]; formoterol fumarate [PMID 1443864]; montelukast [PMID 10588996]; perfluorohexanesulfonic acid [PMID 25812627]; perfluorooctane-1-sulfonic acid [PMID 25812627]; valproic acid [PMID 29154799]; zafirlukast [PMID 15612964].